5-Amino-4-imidazole carboxylate (cpd03281) in ModelSEED biochemistry

formula C4H5N3O2, charge 0, mass 127.0; SMILES Nc1[nH]c[nH+]c1C(=O)[O-]; InChIKey PWCLNQLPYQVWAB-UHFFFAOYSA-N

Synonyms: 4-Amino-5-imidazolecarboxylic acid; 4-amino-5-imidazole carboxylate; 4-aminoimidazole-5-carboxylate; 5-aminoimidazole-4-carboxylate

KEGG C05516; MetaCyc 4-AMINO-5-IMIDAZOLE_CARBOXYLATE

Formed in:
- H2O + 2 H+ + 5-Ureido-4-imidazole carboxylate <=> CO2 + NH3 + 5-Amino-4-imidazole carboxylate (rxn03323, EC 3.5.3.-)
Consumed in:
- H+ + 5-Amino-4-imidazole carboxylate => CO2 + Aminoimidazole (rxn03235, EC 4.1.1.-)
- 5-Amino-4-imidazole carboxylate <=> CO + Aminoimidazole (rxn31449)